Reaction: fagopyritol A3 [side 1] = fagopyritol A3 [side 2]
Mass and charge balanced. Transport between compartments.
Compounds:
- fagopyritol A3 (MNXM731780; metacycM:CPD-8258), C24H42O21, charge 0, SMILES OC[C@H]1O[C@H](OC[C@H]2O[C@H](OC[C@H]3O[C@H](O[C@H]4[C@H](O)[C@@H](O)[C@@H](O)[C@H](O)[C@@H]4O)[C@H](O)[C@@H](O)[C@H]3O)[C@H](O)[C@@H](O)[C@H]2O)[C@H](O)[C@@H](O)[C@H]1O

The same reaction in each source database:
- ModelSEED: O-alpha-D-galactopyranosyl-(1->6)-O-alpha-D-galactopyranosyl-(1->6)-O-alpha-D-galactopyranosyl-(1->3)-1D-chiro-inositol [outside] = O-alpha-D-galactopyranosyl-(1->6)-O-alpha-D-galactopyranosyl-(1->6)-O-alpha-D-galactopyranosyl-(1->3)-1D-chiro-inositol [inside]

Names: TRANS-RXNAVI-26433.ce.brachyexp.CPD-8258_CPD-8258

Source identifiers: ModelSEED rxn29431
MetaNetX MNXR178763
